Candidate Homo sapiens genes, from OCR of the figure and alias matching: PC, ACE, CIT, HLA-DRB1, MAL

Caption: The polygonal boxed enzymes and the hollow arrows indicate significantly up- or down-regulated enzyme activities, respectively. The square boxes represent the metabolites, and the solid arrows indicate the production of significantly up- or down-regulated metabolites, respectively. G-6-P: Glucose-6-Phosphate; 3-PG: 3-Phosphoglycerate; PEP: Phosphoenolpyruvate; PK: Pyruvate kinase; PYR: Pyruvate; LDH: Lactate dehydrogenase; Lac: Lactate; PDH: Pyruvate dehydrogenase; AcCoA: Acetyl-CoA; PC: Pyruvic carboxylase; PEPCK: Phosphoenolpyruvate carboxykinase; OAA: Oxalacetic acid; CIT: Citrate; ICIT: Isocitrate; ICDH: Isocitrate dehydrogenase; α-KG: α-ketoglutarate; GDH: Glutamate dehydrogenase; GLT: Glutamate; Suc: Succinate; MAL: Malate; ICL: Isocitrate lyase; MS: Malate synthase. ABC: ABC transporter system. RP: ribosomal protein. Sec: Sec pathway. CSP: cold shock protein. TFs: transcriptional factors.
Paper: Transcriptome analysis of Corynebacterium glutamicum in the process of recombinant protein expression in bioreactors. Yang Sun, et al. PLoS One. 2017;12(4):e0174824. PMC5378358, F6
Pathway figure: Transcriptome analysis of Corynebacterium glutamicum in the process of recombinant protein expression in bioreactors
